# TSC2 (TSC complex subunit 2)

Organism: Homo sapiens
Source: PhosphoSitePlus regulatory sites

Modified sites with a known effect (14):
- S664 phosphorylation: KKTSGPLsPPTGPPG | domain Tuberin | function: activity, induced; molecular association, regulation; enzymatic activity, induced | protein binding: TSC1 (disrupted) | note: eIF4E activation through the AKT pathway leads to progression in NSCLC | PMID 15851026; 20008839
- S932 phosphorylation: DDTPEKDsFRARSTS | function: activity, inhibited | process: signaling pathway regulation | note: mTORC1 activation and signaling | PMID 30684133
- S939 phosphorylation: SFRARSTsLNERPKS | function: molecular association, regulation; intracellular localization; activity, inhibited; phosphorylation | process: apoptosis, inhibited; signaling pathway regulation; transcription, altered | protein binding: 14-3-3 beta (induced); 14-3-3 zeta (induced); 14-3-3 epsilon (induced); 14-3-3 gamma (induced) | note: mTORC1 activation and signaling | PMID 12438239; 15342917; 16636147; 16702951; 20169078; 27451907; 30684133
- S981 phosphorylation: AFRCRSIsVSEHVVR | function: molecular association, regulation; intracellular localization; activity, inhibited | process: carcinogenesis, inhibited; cell growth, inhibited; autophagy, inhibited; signaling pathway regulation | protein binding: 14-3-3 zeta (induced); 14-3-3 epsilon (induced) | note: cell survival induced; TSC2/RHEB/mTOR signaling pathway | PMID 16636147; 27451907; 32308763
- S1130 phosphorylation: GARDRVRsMSGGHGL | function: activity, inhibited | note: cell survival induced | PMID 27451907
- S1132 phosphorylation: RDRVRSMsGGHGLRV | function: activity, inhibited | note: cell survival induced | PMID 27451907
- S1217 phosphorylation: MSLENPLsPFSSDIN | function: activity, inhibited; phosphorylation | process: cell cycle regulation; cell growth, induced; translation, induced | note: induces S6K phosphorylation | PMID 32294430
- S1254 phosphorylation: TALYKSLsVPAASTA | function: molecular association, regulation | protein binding: 14-3-3 beta (induced) | PMID 12582162
- S1387 phosphorylation: QPLSKSSsSPELQTL | function: phosphorylation | process: carcinogenesis, inhibited; autophagy, induced; cell growth, inhibited; cell growth, induced; transcription, inhibited; signaling pathway regulation | PMID 20363874; 33271062; 34247189; 35670018
- S1452 phosphorylation: LPSSSPRsPSGLRPR | function: activity, inhibited; phosphorylation | process: cell cycle regulation; cell growth, induced; translation, induced | note: induces S6K phosphorylation | PMID 32294430
- R1457 methylation: PRSPSGLrPRGYTIS | function: protein stabilization; phosphorylation | process: signaling pathway regulation | note: mTOR activity; inhibits phosphorylation | PMID 33273660
- R1459 methylation: SPSGLRPrGYTISDS | function: protein stabilization; phosphorylation | process: signaling pathway regulation | note: mTOR activity; inhibits phosphorylation | PMID 33273660
- T1462 phosphorylation: GLRPRGYtISDSAPS | function: activity, inhibited; phosphorylation | process: cell cycle regulation; carcinogenesis, induced; carcinogenesis, inhibited; apoptosis, induced; signaling pathway regulation; transcription, altered; autophagy, induced; cell growth, induced; apoptosis, inhibited | note: regulates mTOR and downstream signaling | PMID 15342917; 16702951; 21893193; 23142783; 27451907; 33273660; 35154579; 35670018; 37160904
- S1798 phosphorylation: GQRKRLIsSVEDFTE | function: activity, inhibited | note: cell survival induced | PMID 15342917; 27451907

Protein type: Cell cycle regulation; GAP; GAP, misc.; Nuclear receptor co-regulator; Tumor suppressor
UniProt: P49815
